Caption: The composite hydrogel, composed of GeIMA and heparin-based acrylated hyaluronic acid (HA), incorporates PLGA-HA nanoparticles loaded with icariin (ICA). The system enables time-sequential release of IL-10 and ICA, where IL-10 is rapidly released during the early inflammatory phase to modulate the immune microenvironment, followed by sustained ICA release to promote osteogenic differentiation and bone remodeling. Black curved arrows in the IL-10-mediated immune-modulation indicate the dynamic polarization process between M0, M1, and M2 macrophage phenotypes. Red arrows represent stimulation of anti-inflammatory mediators such as IL-4 and IL-1ra. Blue arrows denote inhibitory or downregulatory effects on pro-inflammatory mediators (e.g., iNOS and IL-1β). The dashed gray arrows indicate the release pathways of bioactive factors (IL-10 and ICA) from the hydrogel system into the surrounding microenvironment. Reproduced from ref. [104] with permission from Elsevier. This work is licensed under a Creative Commons Attribution 4.0 (CC BY) International License
Paper: Immunomodulatory Nanomaterials: Design Strategies, Mechanisms, Biomedical Applications, and Future Perspectives. Maharshi Thalla, et al. Biomedicines. 2026 May;14(5). PMC13203554, F1
Pathway figure: Composite hydrogel, composed of GeIMA and heparin-based acrylated hyaluronic acid (HA), incorporates PLGA-HA nanoparticles loaded with icariin (ICA)
